# PLG
Organism: Homo sapiens
Identifier: P00747
Protein name: Plasminogen

Regulation collected from pathway and interaction resources:
1. SERPINF2 (Alpha-2-antiplasmin) inhibits PLG [BioGRID, HINT, HPRD, SPIKE, Wang; PMID 158022, 2437112, 134998, 3334852]
2. PLAU (Urokinase-type plasminogen activator) activates PLG [HPRD, KEGG, KEGG-MEDICUS, SPIKE, Wang; PMID 2829380, 3920216, 4226004]
3. PLAT (Tissue-type plasminogen activator) activates PLG [HPRD, KEGG, KEGG-MEDICUS, SIGNOR, SPIKE, Wang; PMID 11928826, 1447176]
4. SERPINE1 (Plasminogen activator inhibitor 1) inhibits PLG [HPRD, SPIKE, Wang; PMID 11113116, 16713569]
5. THBS1 (Thrombospondin-1) activates PLG [BioGRID, HINT, HPRD, Wang; PMID 2522013, 6438154]
6. ANXA2 (Annexin A2) activates PLG [HPRD, Wang; PMID 10077593]
7. F3 (Tissue factor) activates PLG [HPRD, Wang; PMID 9490681]
8. MELTF (Melanotransferrin) acts on PLG [ICELLNET, connectomeDB2020; PMID 15936756]
9. MMP9 (Matrix metalloproteinase-9) activates PLG [HPRD, Wang; PMID 9360944]
10. RUVBL1 (RuvB-like 1) activates PLG [HPRD, Wang; PMID 11027681]
11. Signalling regulators without a cited paper, each inhibits PLG: A2M, SERPINA1 [SPIKE, Wang]; ARIH2, MTSS1, SERPINB2 [Wang]
12. Signalling regulators without a cited paper, each activates PLG: ADA, CSNK1A1, GDF5, PLAUR, RIPK3, TGFA, TTK [Wang]; F12, KLKB1 [SPIKE, Wang]; PRAP1 [KEGG]
13. AR (Androgen receptor) regulates transcription of PLG [HTRIdb; PMID 20610535]
14. SRF (Serum response factor) induces transcription of PLG [SIGNOR, TRRUST, DoRothEA confidence D; PMID 15514113]
15. Small molecules without a cited paper, each acts on PLG: 31703, 387447, 5755 [CancerDrugsDB]
16. Binding partners, no direction known: AMOT [HPRD, Lit-BM-17; PMID 11257124]; ENO1 [HPRD, SPIKE; PMID 11169399, 16713569]; HRG [HPRD, Wang; PMID 8478593]; MMP7 [HINT, HPRD; PMID 9360944, 9548733]; PCOLCE [HINT, HPRD; PMID 10625689, 24117177]; PLG [HINT, HPRD; PMID 10460175, 10656799, 11350170, 11729324, 16964966, 22832192, 30520638, 31295457, 32270580, 36710259, 8069221, 8611560, 9521645, 9733510, 9737862, 9783753]; PRNP [HPRD, SPIKE; PMID 11100730, 16713569]; PRNP [HPRD, SPIKE; PMID 11100730, 16713569]; SPARC [HINT, HPRD, InnateDB; PMID 2745554, 7982919, 7514608]

Intercellular roles and location: cell surface, ecm regulator, extracellular, intracellular, ligand, secreted